UBFD1: innate immunity interactions
Curated in InnateDB. Organism: Homo sapiens.

- UBFD1 physically interacts with UBC (physical interaction). protein array, PMID 19285159; pull down, PMID 19285159